MNXR189451: Linoleoyl-CoA, hydrogen-donor:oxygen oxidoreductase

Reaction: AH2 (MNXM1102421) + O2 (MNXM735438) + (9Z,12Z)-octadecadienoyl-CoA (MNXM735506) = (6Z,9Z,12Z)-octadecatrienoyl-CoA (MNXM1104071) + A (MNXM35) + 2 H2O (WATER)
Not balanced or not checked.
EC numbers: 1.14.19.3 (acyl-CoA 6-desaturase)

The same reaction in each source database:
- ModelSEED rxn06492 (Linoleoyl-CoA, hydrogen-donor:oxygen oxidoreductase; R03814): O2 + Linoleoyl-CoA + AH2 = 2 H2O + gamma-Linolenoyl-CoA + A
